Arginine: Glycine Amidinotransferase Deficiency (AGAT Deficiency)
Source: PathBank, through Pathway Commons. Organism: Homo sapiens.
Genes (24): ALDH4A1, ARG1, ASL, ASS1, CKB, CPS1, DAO, EGLN1, EGLN2, EGLN3, EPRS1, GAMT, GATM, GLUD1, GOT1, NOS1, OAT, OTC, P4HA3, PRODH, PYCR2, RARS1, RARS2, SLC25A15
Small molecules (42): (N(omega)-L-arginino)succinic acid; 1-pyrroline-2-carboxylic acid; 1-pyrroline-3-hydroxy-5-carboxylic acid; 1-pyrroline-5-carboxylic acid; 2-oxoglutaric acid; 4-hydroxy-1-pyrroline-2-carboxylic acid; 4-hydroxy-2-oxoglutaric acid; 4-hydroxy-L-glutamate(2-); ADP; ATP; D-proline; L-4-hydroxyglutamic semialdehyde; L-arginine; L-aspartic acid; L-citrulline; L-glutamic 5-semialdehyde; L-glutamic acid; L-ornithine; L-proline; N(5)-[(hydroxyamino)(imino)methyl]-L-ornithine; N-phosphocreatine; NAD(+); NADH; S-adenosyl-L-homocysteine; S-adenosyl-L-methionine; adenosine 5'-monophosphate; ammonia; carbamoyl phosphate; carbon dioxide; creatine; diphosphate(4-); fumaric acid; glycine; guanidinoacetic acid; hydrogen peroxide; nitric oxide; oxaloacetic acid; phosphoric acid; succinic acid; trans-4-hydroxy-L-proline; urea; water
Pathway Commons derived these pairs by rule from the database's reactions. Any PMIDs belong to those reactions, and may not test the pair.

Binary relations derived from the pathway's reactions:
- ALDH4A1 catalyses a step that precedes the step catalysed by CPS1, GLUD1, PRODH; OAT [PMID 454616, 1737786, 2088925, 3944130, 6819292, 8621661 and 3 more].
- ARG1 catalyses a step that precedes the step catalysed by SLC25A15 [PMID 1008818, 2241902, 2515788, 7649538, 10369256, 12807890 and 3 more].
- ASL catalyses a step that precedes the step catalysed by ARG1 [PMID 1008818, 2241902, 2263616, 2515788, 3463959, 6784763 and 5 more]; RARS1 [PMID 2263616, 6784763, 9256435, 16055448]; RARS2 [PMID 6784763].
- ASS1 catalyses a step that precedes the step catalysed by ASL [PMID 518841, 2263616, 6766737, 6784763, 9256435, 17496144 and 3 more]; EPRS1.
- CPS1 catalyses a step that precedes the step catalysed by OTC [PMID 893420, 3782067, 6249820, 6372096, 7248316, 10347186 and 3 more].
- Each of EGLN1, EGLN2, EGLN3, P4HA3 catalyses a step that precedes the step catalysed by PYCR2.
- GAMT catalyses a step that precedes the step catalysed by CKB [PMID 2001229, 2324105, 2883200, 2914937, 3034271, 4524644 and 7 more].
- GATM catalyses a step that precedes the step catalysed by OAT [PMID 3800397, 6819292]; OTC [PMID 893420, 3782067, 3800397]; RARS1, RARS2.
- GLUD1 catalyses a step that precedes the step catalysed by ALDH4A1, CPS1; OAT [PMID 429360, 1737786, 6819292, 9514741, 11903050, 12054821].
- GOT1 catalyses a step that precedes the step catalysed by EGLN1, EGLN2, EGLN3, P4HA3.
- OAT catalyses a step that precedes the step catalysed by ALDH4A1 [PMID 454616, 2088925, 3944130, 6819292, 8621661, 9514741 and 2 more]; GATM; GLUD1 [PMID 429360, 1737786, 6819292, 9514741, 11903050, 12054821]; OTC [PMID 1737786, 6372096, 6819292, 9514741, 11237854, 12538786].
- OTC catalyses a step that precedes the step catalysed by SLC25A15 [PMID 6372096, 10369256, 11237854, 12538786, 12807890, 12948741 and 1 more].
- PRODH catalyses a step that precedes the step catalysed by ALDH4A1 [PMID 8621661, 9700195, 10192398].
- Each of RARS1, RARS2 catalyses a step that precedes the step catalysed by EPRS1.
- SLC25A15 catalyses a step that precedes the step catalysed by ASS1 [PMID 518841, 10369256, 12807890, 12948741, 17496144, 18263583 and 2 more]; GATM [PMID 8547310, 14598172]; OAT [PMID 9514741, 14598172]; OTC [PMID 6372096, 10369256, 11237854, 12538786, 12807890, 12948741 and 1 more].
- Each of 1-pyrroline-5-carboxylic acid, 1-pyrroline-3-hydroxy-5-carboxylic acid is consumed under control of ALDH4A1, PRODH.
- water is consumed under control of ALDH4A1, CPS1, GLUD1.
- S-adenosyl-L-methionine is consumed under control of GAMT [PMID 2001229].
- ATP is consumed under control of CPS1, RARS1, RARS2.
- glycine is consumed under control of GATM [PMID 8547310].
- (N(omega)-L-arginino)succinic acid is consumed under control of ASL.
- L-ornithine is consumed under control of GATM, OAT, OTC.
- NAD(+) is consumed under control of ALDH4A1, GLUD1.
- L-glutamic acid is consumed under control of ALDH4A1, GLUD1, OAT.
- Each of ammonia, carbon dioxide is consumed under control of CPS1.
- D-proline is consumed under control of DAO [PMID 16141519].
- 4-hydroxy-L-glutamate(2-) is consumed under control of ALDH4A1, GOT1, PRODH.
- guanidinoacetic acid is consumed under control of GAMT [PMID 2001229, 8651275]; GATM [PMID 8547310].
- Each of L-citrulline, L-aspartic acid is consumed under control of ASS1.
- L-arginine is consumed under control of ARG1, GATM, NOS1, RARS1, RARS2.
- NADH is consumed under control of ALDH4A1.
- creatine is consumed under control of CKB [PMID 2883200, 3034271].
- L-proline is consumed under control of EGLN1, EGLN2, EGLN3, EPRS1, P4HA3, PYCR2; PRODH [PMID 10192398].
- L-glutamic 5-semialdehyde is consumed under control of ALDH4A1; OAT [PMID 9514741].
- carbamoyl phosphate is consumed under control of OTC.
- trans-4-hydroxy-L-proline is consumed under control of DAO, PRODH, PYCR2.
- L-4-hydroxyglutamic semialdehyde is consumed under control of PRODH.
- oxaloacetic acid is consumed under control of GOT1.
- 2-oxoglutaric acid is consumed under control of EGLN1, EGLN2, EGLN3, OAT, P4HA3.
- 1-pyrroline-5-carboxylic acid is used to produce L-glutamic 5-semialdehyde, L-glutamic acid, L-proline, NADH.
- water is used to produce 2-oxoglutaric acid, ADP, L-glutamic acid, NADH, ammonia, carbamoyl phosphate, phosphoric acid.
- S-adenosyl-L-methionine is used to produce S-adenosyl-L-homocysteine [PMID 1528988, 1594447, 1847521, 1965190, 2001229, 2403362 and 29 more]; creatine [PMID 2001229].
- ATP is used to produce ADP, adenosine 5'-monophosphate, carbamoyl phosphate, diphosphate(4-), phosphoric acid.
- glycine is used to produce L-ornithine; guanidinoacetic acid [PMID 8547310].
- (N(omega)-L-arginino)succinic acid is used to produce L-arginine, fumaric acid.
- L-ornithine is used to produce L-arginine, L-citrulline, L-glutamic 5-semialdehyde, L-glutamic acid, glycine.
- NAD(+) is used to produce 2-oxoglutaric acid, L-glutamic acid, NADH, ammonia.
- L-glutamic acid is used to produce 1-pyrroline-5-carboxylic acid, 2-oxoglutaric acid, L-ornithine, NAD(+), NADH, ammonia, water.
- Each of ammonia, carbon dioxide is used to produce ADP, carbamoyl phosphate, phosphoric acid.
- D-proline is used to produce 1-pyrroline-2-carboxylic acid, ammonia; hydrogen peroxide [PMID 16141519].
- 4-hydroxy-L-glutamate(2-) is used to produce 4-hydroxy-2-oxoglutaric acid, L-4-hydroxyglutamic semialdehyde, L-aspartic acid.
- guanidinoacetic acid is used to produce glycine [PMID 8547310]; L-arginine; S-adenosyl-L-homocysteine, creatine [PMID 2001229].
- Each of L-citrulline, L-aspartic acid is used to produce (N(omega)-L-arginino)succinic acid, adenosine 5'-monophosphate.
- L-arginine is used to produce L-ornithine, N(5)-[(hydroxyamino)(imino)methyl]-L-ornithine, adenosine 5'-monophosphate, diphosphate(4-), guanidinoacetic acid, urea; nitric oxide [PMID 10376602, 10376603, 10908731, 11029009, 11029403, 11044445 and 13 more].
- NADH is used to produce 1-pyrroline-5-carboxylic acid, NAD(+), water.
- creatine is used to produce N-phosphocreatine.
- L-proline is used to produce 1-pyrroline-5-carboxylic acid, D-proline, succinic acid; adenosine 5'-monophosphate [PMID 911815, 1874447, 1998498, 2176490, 2785919, 3170595 and 23 more]; trans-4-hydroxy-L-proline [PMID 2543975, 3034602, 12714038].
- L-glutamic 5-semialdehyde is used to produce 1-pyrroline-5-carboxylic acid, 2-oxoglutaric acid, L-glutamic acid, L-ornithine.
- carbamoyl phosphate is used to produce L-citrulline.
- trans-4-hydroxy-L-proline is used to produce 1-pyrroline-3-hydroxy-5-carboxylic acid, 4-hydroxy-1-pyrroline-2-carboxylic acid, ammonia, hydrogen peroxide.
- 1-pyrroline-3-hydroxy-5-carboxylic acid is used to produce 4-hydroxy-L-glutamate(2-), L-4-hydroxyglutamic semialdehyde, trans-4-hydroxy-L-proline.
- L-4-hydroxyglutamic semialdehyde is used to produce 1-pyrroline-3-hydroxy-5-carboxylic acid, 4-hydroxy-L-glutamate(2-).
- oxaloacetic acid is used to produce 4-hydroxy-2-oxoglutaric acid, L-aspartic acid.
- 2-oxoglutaric acid is used to produce L-glutamic 5-semialdehyde, L-glutamic acid, succinic acid, trans-4-hydroxy-L-proline.
- ALDH4A1 controls production of 1-pyrroline-5-carboxylic acid, 4-hydroxy-L-glutamate(2-), L-glutamic acid, NAD(+), NADH, water; L-4-hydroxyglutamic semialdehyde [PMID 15849464].
- ARG1 controls production of L-ornithine; urea [PMID 1008818, 2241902, 2515788, 7649538, 16141327].
- ASL controls production of L-arginine, fumaric acid.
- ASS1 controls production of (N(omega)-L-arginino)succinic acid, adenosine 5'-monophosphate.
- CKB controls production of N-phosphocreatine.
- CPS1 controls production of ADP, carbamoyl phosphate, phosphoric acid.
- DAO controls production of 1-pyrroline-2-carboxylic acid, 4-hydroxy-1-pyrroline-2-carboxylic acid, ammonia; hydrogen peroxide [PMID 8103425, 9153402, 16141519, 16616139, 17088322].
- Each of EGLN1, EGLN2, EGLN3, P4HA3 controls production of succinic acid, trans-4-hydroxy-L-proline.
- EPRS1 controls production of adenosine 5'-monophosphate.
- GAMT controls production of S-adenosyl-L-homocysteine, creatine [PMID 2001229].
- GATM controls production of glycine [PMID 8547310]; L-arginine, L-ornithine; guanidinoacetic acid [PMID 8547310, 9148748, 9218780, 11555793].
- GLUD1 controls production of 2-oxoglutaric acid, NADH, ammonia.
- GOT1 controls production of 4-hydroxy-2-oxoglutaric acid, L-aspartic acid.
- NOS1 controls production of nitric oxide [PMID 7526779, 8782602, 8879752, 9173876, 10206825, 10956627 and 8 more]; N(5)-[(hydroxyamino)(imino)methyl]-L-ornithine.
- OAT controls production of 2-oxoglutaric acid, L-glutamic acid, L-ornithine; L-glutamic 5-semialdehyde [PMID 9514741].
- OTC controls production of L-citrulline [PMID 6372096, 12538786].
- PRODH controls production of 1-pyrroline-3-hydroxy-5-carboxylic acid, 1-pyrroline-5-carboxylic acid, 4-hydroxy-L-glutamate(2-), L-4-hydroxyglutamic semialdehyde, L-proline, trans-4-hydroxy-L-proline.
- PYCR2 controls production of 1-pyrroline-3-hydroxy-5-carboxylic acid, 1-pyrroline-5-carboxylic acid.
- Each of RARS1, RARS2 controls production of adenosine 5'-monophosphate, diphosphate(4-).
- 1-pyrroline-5-carboxylic acid reacts with NAD(+), water.
- water reacts with ATP, L-glutamic acid, NAD(+), ammonia; carbon dioxide [PMID 7011879, 7574487, 7672338, 10677517, 10938543, 11101628 and 10 more].
- S-adenosyl-L-methionine reacts with guanidinoacetic acid [PMID 2001229].
- ATP reacts with L-arginine, ammonia, carbon dioxide.
- glycine reacts with L-arginine.
- L-ornithine reacts with 2-oxoglutaric acid, carbamoyl phosphate, guanidinoacetic acid.
- NAD(+) reacts with L-glutamic acid.
- L-glutamic acid reacts with L-glutamic 5-semialdehyde, NADH.
- ammonia reacts with carbon dioxide.
- 4-hydroxy-L-glutamate(2-) reacts with oxaloacetic acid.
- L-citrulline reacts with L-aspartic acid.
- L-proline reacts with 2-oxoglutaric acid.
- SLC25A15 controls transport of the chemical L-ornithine; L-citrulline [PMID 14598172].